GSR
Type: protein
Organism: Homo sapiens
Identifier: P00390
Protein name: Glutathione reductase, mitochondrial

Curated causal relations that act on it:
1. PRKAA1 (5'-AMP-activated protein kinase catalytic subunit alpha-1) up-regulates the activity of GSR by phosphorylation at Thr507 (TKADFDNtVAIHPTS).
  Evidence (PMID 31530934; Homo sapiens, RKO cell): Mechanistically, AMPKα1 regulate the glutathione reductase (GSR) phosphorylation possibly through residue Thr507 which enhances its activity.
2. NFE2L2 (Nuclear factor erythroid 2-related factor 2) increases the expression of GSR by transcriptional regulation.
  Evidence (PMID 39534872; Homo sapiens): NFE2L2 is stabilized and translocates to the nucleus, where it dimerizes with sMAF proteins. This complex binds to AREs to mediate the transcription of genes involved in iron metabolism, GSH metabolism, and ROS detoxification.Importantly, GCLC, GCLM, GSS, and GSR are transcriptional targets of NFE2L2. Their upregulation is implicated in conferring resistance to ferroptosis across various contexts, including chemotherapy and radiation therapy